# DEPDC5 mutation
KEGG variant 9681v1, Homo sapiens
Type: Loss of function
Gene: DEPDC5  DEP domain containing 5, GATOR1 subcomplex subunit

Variations
mutations; OmimVar: 614191

Networks
mTOR signaling (nt06522)

Diseases
Familial focal epilepsy with variable foci (H02214)

References
Weckhuysen S et al. Involvement of GATOR complex genes in familial focal epilepsies and focal cortical dysplasia. Epilepsia 57:994-1003 (2016) doi:10.1111/epi.13391
Marsan E and Baulac S. Review: Mechanistic target of rapamycin (mTOR) pathway, focal cortical dysplasia and epilepsy. Neuropathol Appl Neurobiol 44:6-17 (2018) doi:10.1111/nan.12463
